Organism: Homo sapiens
Source: miRTarBase
Content: experimentally tested microRNA to target interactions; genes are those of the organism named

Repressed targets with strong evidence (3):
- HDGF (heparin binding growth factor): Luciferase reporter assay (site uguagcuuuggaaguuuagcucu, uguagcuuuggaaguaaucgagu); PMID 26885452
- MDM2 (MDM2 proto-oncogene): Luciferase reporter assay, qRT-PCR, Western blot; PMID 27485527
- VASP (vasodilator stimulated phosphoprotein): Luciferase reporter assay, Western blot (site aaacuucuccccucccaccuucaccuuuagcuuc, ucccaccuucaccuaaucguuc); PMID 22189055

Weak evidence from HITS-CLIP, PMID 23313552 (4):
CYBRD1, EPG5, PDHB, SOD2

Weak evidence from HITS-CLIP, PMID 23706177 (1):
- ZDBF2 (zinc finger DBF-type containing 2)

Weak evidence from HITS-CLIP, PMID 23824327 (4):
- KIF5C (kinesin family member 5C)
- SAR1A (secretion associated Ras related GTPase 1A)
- TRIM65 (tripartite motif containing 65)
- ZXDA (zinc finger X-linked duplicated A)

Weak evidence from PAR-CLIP, PMID 20371350 (5):
FOXJ3, FEN1, ARIH2, DNAAF2, TMEM135

Weak evidence from PAR-CLIP, PMID 21572407 (4):
- RAB3D (RAB3D, member RAS oncogene family)
- SDHD (succinate dehydrogenase complex subunit D)
- ZFP30 (ZFP30 zinc finger protein)
- CCND2 (cyclin D2)

Weak evidence from PAR-CLIP, PMID 22012620 (28):
BARD1, BMP2K, CD59, CENPA, COG5, ELK3, FNBP1, GSS, KMT2C, KY, LONRF2, MLLT10, MSI2, PACS1, PALLD, PCNP, PGK1, PGPEP1, PLEKHO1, PPP6R1, SCD, SLC35E2A, STYK1, TAB3, UMPS,
VANGL1, YIPF6, ZNF527

Weak evidence from PAR-CLIP, PMID 22100165 (4):
- RAB3IP (RAB3A interacting protein)
- ABLIM1 (actin binding LIM protein 1)
- HRH1 (histamine receptor H1)
- TNFSF15 (TNF superfamily member 15)

Weak evidence from PAR-CLIP, PMID 23446348 (8):
- ABCC5 (ATP binding cassette subfamily C member 5)
- CRCP (CGRP receptor component)
- DNAJC10 (DnaJ heat shock protein family (Hsp40) member C10)
- KLHL42 (kelch like family member 42)
- MFN2 (mitofusin 2)
- TRIM73 (tripartite motif containing 73)
- TRIM74 (tripartite motif containing 74)
- YIPF5 (Yip1 domain family member 5)

Weak evidence from PAR-CLIP, PMID 23592263 (10):
- ARL5C (ARF like GTPase 5C)
- CARNMT1 (carnosine N-methyltransferase 1)
- CTC1 (CST telomere replication complex component 1)
- PNPLA6 (patatin like domain 6, lysophospholipase)
- PPIA (peptidylprolyl isomerase A)
- SERAC1 (serine active site containing 1)
- SLC25A33 (solute carrier family 25 member 33)
- TGFBR2 (transforming growth factor beta receptor 2)
- TMEM209 (transmembrane protein 209)
- ZNF500 (zinc finger protein 500)

Weak evidence from PAR-CLIP, PMID 23708386 (1):
ZNF662

Weak evidence from PAR-CLIP, PMID 26701625 (2):
ULBP2, LMNB2

Weak evidence from PAR-CLIP, PMID 27292025 (3):
- GTF3C4 (general transcription factor IIIC subunit 4)
- RESF1 (retroelement silencing factor 1)
- TMEM216 (transmembrane protein 216)

microRNA: hsa-miR-610
